Reaction: H(+) + Phosphatidylglycerol (dioctadec-11-enoyl, n-C18:1) + phosphate = Phosphatidylglycerophosphate (dioctadec-11-enoyl, n-C18:1) + H2O
Mass and charge balanced.

The same reaction in each source database:
- BiGG: Phosphatidylglycerol (dioctadec-11-enoyl, n-C18:1) + Phosphate = H2O H2O + Phosphatidylglycerophosphate (dioctadec-11-enoyl, n-C18:1)
- VMH: Water + Phosphatidylglycerophosphate (dioctadec-11-enoyl, n-C18:1) => hydrogenphosphate + Phosphatidylglycerol (dioctadec-11-enoyl, n-C18:1)

Names: Phosphatidylglycerol phosphate phosphatase (n-C18:1); Phosphatidylglycerol phosphate phosphatase (periplasm, n-C18:1); phosphatidylglycerophosphatase
EC numbers: 3.1.3.27 (phosphatidylglycerophosphatase)
Source identifiers: BiGG PGPP181, BiGG PGPP181pp, VMH PGPP181
MetaNetX MNXR102567
